Confidence application
Confidence: a web app for cross-platform differential gene expression analysis, gene scoring, and enrichment analysis. Abhishek Shastry, et al. Sci Rep. 2026;16(NA). PMC13272780, F1

Overview of the Confidence application. RNA sequencing technology allows for the quantification of mRNA transcripts, which are further aligned to a reference genome. This produces a gene counts table describing read abundance for each sample. Differential gene expression analysis requires a gene counts table, with samples as columns and gene IDs as rows, and experimental metadata describing sample groups. Confidence incorporates DESeq2, edgeR, limma, and NOISeq analytical packages in a single pipeline, and uses standard inputs such as P-value, adjusted P-value (P-adj), and log2(fold-change) (log2FC) thresholds. Differential expression analysis is performed sequentially across all packages. Confidence scores for each gene represent a tally of packages reporting that gene. Further, weighted scoring was implemented as a means to unify a gene’s statistical significance and expression level into one score. Highly confident genes with high weighted scores can then be prioritized for further validation, manipulation, or characterization. Confidence also provides tools for visualization and pathway enrichment analysis using Kyoto Encyclopedia of Genes and Genomes and Gene Ontology libraries
